EC 1.14.20.10: L-tyrosine isonitrile desaturase/decarboxylase (BRENDA)
Reaction: (2S)-3-(4-hydroxyphenyl)-2-isocyanopropanoate + 2-oxoglutarate + O2 = 4-[(E)-2-isocyanoethenyl]phenol + succinate + 2 CO2 + H2O
Class: Oxidoreductases > Acting on paired donors, with incorporation or reduction of molecular oxygen > With 2-oxoglutarate as one donor, and the other dehydrogenated
Synonyms: isnB, Plu2817, pvcB, XNC1_1222
MetaCyc pathways: rhabduscin biosynthesis

Zhu, J.; Lippa, G.; Gulick, A.; Tipton, P. Examining reaction specificity in PvcB, a source of diversity in isonitrile-containing natural products (2015), Biochemistry, 54, 2659-2669 .
Organisms: Xenorhabdus nematophila
Substrates and products: (2S)-3-(4-hydroxyphenyl)-2-isocyanopropanoate + 2-oxoglutarate + O2 -> 4-[(E)-2-isocyanoethenyl]phenol + succinate + 2 CO2 + H2O
Metals and ions: Iron (required)
Activators (+): ascorbate
KM: 0.013 mM for (2S)-3-(4-hydroxyphenyl)-2-isocyanopropanoate (pH 7.8, 25°C); 0.057 mM for 2-oxoglutarate (pH 7.8, 25°C)
kcat: 5.1 s-1 for 2-oxoglutarate (pH 7.8, 25°C)
Function: physiological function (enzyme is onvolved in biosynthesis of paerucumarin)
Names used: pvcB

Drake, E.; Gulick, A. Three-dimensional structures of Pseudomonas aeruginosa PvcA and PvcB, two proteins involved in the synthesis of 2-isocyano-6,7-dihydroxycoumarin (2008), J. Mol. Biol., 384, 193-205 .
Organisms: Pseudomonas aeruginosa
Protein: pvcB (Q9I1L4) (cf. EC 1.14.20.9)
Function: physiological function (strains harboring a disruption in the pvcB gene are able to grow in iron depleted conditions and to produce pyoverdine)
Crystal structure: structure of the PvcB protein, PvcB is a member of the Fe2+/alpha-ketoglutarate dependent oxygenase family of enzymes. A conformational change to order several loops will accompany the binding of ligands
Cloning: expression in Escherichia coli
Names used: pvcB

Crawford, J.; Portmann, C.; Zhang, X.; Roeffaers, M.; Clardy, J. Small molecule perimeter defense in entomopathogenic bacteria (2012), Proc. Natl. Acad. Sci. USA, 109, 10821-10826 .
Organisms: Photorhabdus laumondii subsp. laumondii, Photorhabdus laumondii subsp. laumondii DSM 15139, Xenorhabdus nematophila, Xenorhabdus nematophila DSM 3370
Protein: plu2817 (Q7N3A2) [Photorhabdus laumondii subsp. laumondii, Photorhabdus laumondii subsp. laumondii DSM 15139]; pvcB (D3V9Q5) [Xenorhabdus nematophila, Xenorhabdus nematophila DSM 3370]
Function: physiological function (deletion of IsnA-IsnB genes completely destroys isonitrile biosynthesis. Wild-type inoculation is letal in the hemolymph of Galleria mellonella larvae, while inocuation with the deletion mutant only kills half of the larvae during the experiment, and the dead larvae are generally darker compared to the wild-typeinfected dead larvae) [Xenorhabdus nematophila]; physiological function (Escherichia coli cells producing IsnA, IsnB, and either glycosyltransferase GT1760 or GT1762 redundantly produce rhabduscin and a second minor glycoside, byelyankacin) [Photorhabdus laumondii subsp. laumondii]
Localisation: product rhabduscin is localized to the periphery of the recombinant overproducing Escherichia coli cells [Photorhabdus laumondii subsp. laumondii]
Application: analysis (the isonitrile functional group has a characteristic Raman resonance (observed 2121 per cm for rhabduscin) enabling observation of its cellular localization) [Photorhabdus laumondii subsp. laumondii]
Names used: isnB [Xenorhabdus nematophila, Photorhabdus laumondii subsp. laumondii]; Plu2817 [Photorhabdus laumondii subsp. laumondii]; XNC1_1222 [Xenorhabdus nematophila]